Reactions with no subsystem in Saccharomyces cerevisiae
Subsystem of Herrgård2008_MetabolicNetwork_Yeast (BioModels MODEL0072364382), a genome-scale metabolic model of Saccharomyces cerevisiae. It holds 102 reactions.

reaction | equation | compartment | EC | gene rule | PMID
97: acetyl-CoA hydrolase | Acetate + CoA + H+ <-> Acetyl-CoA + H2O | cytoplasm | 3.1.2.1 | - | 12606555
907: NAD nucleosidase nuclear | H2O + NAD+ <-> ADPribose + H+ + Nicotinamide | nucleus | - | - | 17482543
1625: NAD nucleosidase nuclear | H2O + NAD+ <-> ADPribose + H+ + Nicotinamide | nucleus | - | - | 17482543
1626: NAD nucleosidase nuclear | H2O + NAD+ <-> ADPribose + H+ + Nicotinamide | nucleus | - | - | 17482543
1627: NAD nucleosidase nuclear | H2O + NAD+ <-> ADPribose + H+ + Nicotinamide | nucleus | - | - | 17482543
1628: NAD nucleosidase nuclear | H2O + NAD+ <-> ADPribose + H+ + Nicotinamide | nucleus | - | - | 17482543
1762: YDR204W, YGL119W, YGR255C, YLR201C, YML110C, YOL096C, YOR125C | YDR204W + YGL119W + YGR255C + YLR201C + YML110C + YOL096C + YOR125C <-> YDR204W:YGL119W:YGR255C:YLR201C:YML110C:YOL096C:YOR125C | mitochondrion | - | - | -
1763: YBR115C, YGL154C | YBR115C + YGL154C <-> YBR115C:YGL154C | cytoplasm | - | - | -
1764: YCL009C, YMR108W | YCL009C + YMR108W <-> YCL009C:YMR108W | mitochondrion | - | - | -
1765: YKL182W, YPL231W | YKL182W + YPL231W <-> YKL182W:YPL231W | cytoplasm | - | - | -
1766: YDR148C, YFL018C, YIL125W | YDR148C + YFL018C + YIL125W <-> YDR148C:YFL018C:YIL125W | mitochondrion | - | - | -
1767: YER090W, YKL211C | YER090W + YKL211C <-> YER090W:YKL211C | cytoplasm | - | - | -
1768: YCR024C-A, YEL017C-A, YPL036W | YCR024C-A + YEL017C-A + YPL036W <-> YCR024C-A:YEL017C-A:YPL036W | plasma membrane | - | - | -
1769: YBR127C, YDL185W, YEL027W, YEL051W, YGR020C, YHR026W, YHR039C-A, YKL080W, YLR447C, YMR054W, YOR332W, YPL234C, YPR036W | YBR127C + YDL185W + YEL027W + YEL051W + YGR020C + YHR026W + YHR039C-A + YKL080W + YLR447C + YMR054W + YOR332W + YPL234C + YPR036W <-> YBR127C:YDL185W:YEL027W:YEL051W:YGR020C:YHR026W:YHR039C-A:YKL080W:YLR447C:YMR054W:YOR332W:YPL234C:YPR036W | Golgi membrane | - | - | -
1770: Q0080, Q0085, Q0130, YBL099W, YBR039W, YDL004W, YDR298C, YDR377W, YJR121W, YKL016C, YLR295C, YML081C-A, YPL078C, YPL271W, YPR020W | Q0080 + Q0085 + Q0130 + YBL099W + YBR039W + YDL004W + YDR298C + YDR377W + YJR121W + YKL016C + YLR295C + YML081C-A + YPL078C + YPL271W + YPR020W <-> Q0080:Q0085:Q0130:YBL099W:YBR039W:YDL004W:YDR298C:YDR377W:YJR121W:YKL016C:YLR295C:YML081C-A:YPL078C:YPL271W:YPR020W | mitochondrial membrane | - | - | -
1771: YBR127C, YDL185W, YEL027W, YEL051W, YGR020C, YHR026W, YHR039C-A, YKL080W, YLR447C, YOR270C, YOR332W, YPL234C, YPR036W | YBR127C + YDL185W + YEL027W + YEL051W + YGR020C + YHR026W + YHR039C-A + YKL080W + YLR447C + YOR270C + YOR332W + YPL234C + YPR036W <-> YBR127C:YDL185W:YEL027W:YEL051W:YGR020C:YHR026W:YHR039C-A:YKL080W:YLR447C:YOR270C:YOR332W:YPL234C:YPR036W | vacuolar membrane | - | - | -
1772: YHR042W, YMR015C | YHR042W + YMR015C <-> YHR042W:YMR015C | cytoplasm | - | - | -
1773: YKL150W, YMR015C, YNL111C | YKL150W + YMR015C + YNL111C <-> YKL150W:YMR015C:YNL111C | cytoplasm | - | - | -
1774: YJR109C, YOR303W | YJR109C + YOR303W <-> YJR109C:YOR303W | cytoplasm | - | - | -
1775: YJR048W, YKR066C | YJR048W + YKR066C <-> YJR048W:YKR066C | mitochondrion | - | - | -
1776: Q0045, Q0250, Q0275, YDL067C, YGL187C, YGL191W, YHR051W, YJR048W, YLR038C, YLR395C, YMR256C, YNL052W | Q0045 + Q0250 + Q0275 + YDL067C + YGL187C + YGL191W + YHR051W + YJR048W + YLR038C + YLR395C + YMR256C + YNL052W <-> Q0045:Q0250:Q0275:YDL067C:YGL187C:YGL191W:YHR051W:YJR048W:YLR038C:YLR395C:YMR256C:YNL052W | mitochondrial membrane | - | - | -
1777: Q0105, YBL045C, YDR529C, YEL024W, YFR033C, YGR183C, YHR001W-A, YJL166W, YJR048W, YOR065W, YPR191W | Q0105 + YBL045C + YDR529C + YEL024W + YFR033C + YGR183C + YHR001W-A + YJL166W + YJR048W + YOR065W + YPR191W <-> Q0105:YBL045C:YDR529C:YEL024W:YFR033C:YGR183C:YHR001W-A:YJL166W:YJR048W:YOR065W:YPR191W | mitochondrial membrane | - | - | -
1778: YEL071W, YJR048W | YEL071W + YJR048W <-> YEL071W:YJR048W | mitochondrial membrane | - | - | -
1779: YDL178W, YJR048W | YDL178W + YJR048W <-> YDL178W:YJR048W | mitochondrion | - | - | -
1780: YEL038W, YMR009W | YEL038W + YMR009W <-> YEL038W:YMR009W | cytoplasm | - | - | -
1781: YKL188C, YPL147W | YKL188C + YPL147W <-> YKL188C:YPL147W | peroxisomal membrane | - | - | -
1782: YGL205W, YIL160C, YKR009C, YNL202W, YOR180C | YGL205W + YIL160C + YKR009C + YNL202W + YOR180C <-> YGL205W:YIL160C:YKR009C:YNL202W:YOR180C | peroxisome | - | - | -
1783: YGL205W, YIL160C, YKR009C, YOR180C | YGL205W + YIL160C + YKR009C + YOR180C <-> YGL205W:YIL160C:YKR009C:YOR180C | peroxisome | - | - | -
1784: YGL205W, YIL160C, YKR009C | YGL205W + YIL160C + YKR009C <-> YGL205W:YIL160C:YKR009C | peroxisome | - | - | -
1785: YGR037C, YKL182W, YNR016C, YPL231W | YGR037C + YKL182W + YNR016C + YPL231W <-> YGR037C:YKL182W:YNR016C:YPL231W | cytoplasm | - | - | -
1786: YBR026C, YER061C, YHR067W, YKL055C, YKL192C, YOR221C | YBR026C + YER061C + YHR067W + YKL055C + YKL192C + YOR221C <-> YBR026C:YER061C:YHR067W:YKL055C:YKL192C:YOR221C | mitochondrion | - | - | -
1787: YCR034W, YDL015C, YLR372W | YCR034W + YDL015C + YLR372W <-> YCR034W:YDL015C:YLR372W | cytoplasm | - | - | -
1788: YAL044C, YDR019C, YFL018C, YMR189W | YAL044C + YDR019C + YFL018C + YMR189W <-> YAL044C:YDR019C:YFL018C:YMR189W | mitochondrion | - | - | -
1789: YKR058W, YLR258W | YKR058W + YLR258W <-> YKR058W:YLR258W | cytoplasm | - | - | -
1790: YER174C, YPL091W | YER174C + YPL091W <-> YER174C:YPL091W | cytoplasm | - | - | -
1791: YPL059W, YPL091W | YPL059W + YPL091W <-> YPL059W:YPL091W | mitochondrion | - | - | -
1792: YDR376W, YER141W, YPL252C | YDR376W + YER141W + YPL252C <-> YDR376W:YER141W:YPL252C | mitochondrion | - | - | -
1793: YNL037C, YOR136W | YNL037C + YOR136W <-> YNL037C:YOR136W | mitochondrion | - | - | -
1794: YGR244C, YOR142W | YGR244C + YOR142W <-> YGR244C:YOR142W | mitochondrion | - | - | -
1795: YJR048W, YML054C | YJR048W + YML054C <-> YJR048W:YML054C | mitochondrial membrane | - | - | -
1796: YHR007C, YHR042W | YHR007C + YHR042W <-> YHR007C:YHR042W | cytoplasm | - | - | -
1797: YHR007C, YKL150W, YNL111C | YHR007C + YKL150W + YNL111C <-> YHR007C:YKL150W:YNL111C | cytoplasm | - | - | -
1798: YDR402C, YHR042W | YDR402C + YHR042W <-> YDR402C:YHR042W | cytoplasm | - | - | -
1799: YLR043C, YPR167C | YLR043C + YPR167C <-> YLR043C:YPR167C | cytoplasm | - | - | -
1800: YBR221C, YER178W, YFL018C, YGR193C, YNL071W | YBR221C + YER178W + YFL018C + YGR193C + YNL071W <-> YBR221C:YER178W:YFL018C:YGR193C:YNL071W | mitochondrion | - | - | -
1801: YGR240C, YMR205C | YGR240C + YMR205C <-> YGR240C:YMR205C | cytoplasm | - | - | -
1802: YFL022C, YLR060W | YFL022C + YLR060W <-> YFL022C:YLR060W | cytoplasm | - | - | -
1803: YDR400W, YLR017W, YLR209C | YDR400W + YLR017W + YLR209C <-> YDR400W:YLR017W:YLR209C | cytoplasm | - | - | -
1804: YIL066C, YJL026W, YLR043C | YIL066C + YJL026W + YLR043C <-> YIL066C:YJL026W:YLR043C | cytoplasm | - | - | -
1805: YGR180C, YIL066C, YLR043C | YGR180C + YIL066C + YLR043C <-> YGR180C:YIL066C:YLR043C | nucleus | - | - | -
1806: YER070W, YJL026W, YLR043C | YER070W + YJL026W + YLR043C <-> YER070W:YJL026W:YLR043C | cytoplasm | - | - | -
1807: YER070W, YGR180C, YLR043C | YER070W + YGR180C + YLR043C <-> YER070W:YGR180C:YLR043C | nucleus | - | - | -
1808: YBR058C-A, YDR062W, YMR296C | YBR058C-A + YDR062W + YMR296C <-> YBR058C-A:YDR062W:YMR296C | cytoplasm | - | - | -
1809: YGR175C, YHR042W | YGR175C + YHR042W <-> YGR175C:YHR042W | endoplasmic reticulum | - | - | -
1810: YGR175C, YKL150W, YNL111C | YGR175C + YKL150W + YNL111C <-> YGR175C:YKL150W:YNL111C | endoplasmic reticulum | - | - | -
1811: YKL141W, YKL148C, YLL041C, YLR164W | YKL141W + YKL148C + YLL041C + YLR164W <-> YKL141W:YKL148C:YLL041C:YLR164W | mitochondrion | - | - | -
1812: YAL044C, YBR221C, YDR019C, YER178W, YMR189W | YAL044C + YBR221C + YDR019C + YER178W + YMR189W <-> YAL044C:YBR221C:YDR019C:YER178W:YMR189W | mitochondrion | - | - | -
1813: YDR453C, YLR043C | YDR453C + YLR043C <-> YDR453C:YLR043C | cytoplasm | - | - | -
1814: YBL064C, YCR083W | YBL064C + YCR083W <-> YBL064C:YCR083W | mitochondrion | - | - | -
1815: YIL010W, YLR043C | YIL010W + YLR043C <-> YIL010W:YLR043C | nucleus | - | - | -
1816: YLR043C, YLR109W | YLR043C + YLR109W <-> YLR043C:YLR109W | peroxisome | - | - | -
1817: YCR083W, YPL091W | YCR083W + YPL091W <-> YCR083W:YPL091W | mitochondrion | - | - | -
1818: YBR126C, YML100W, YMR261C | YBR126C + YML100W + YMR261C <-> YBR126C:YML100W:YMR261C | cytoplasm | - | - | -
1819: YCR024C-A, YEL017C-A, YGL008C | YCR024C-A + YEL017C-A + YGL008C <-> YCR024C-A:YEL017C-A:YGL008C | plasma membrane | - | - | -
1820: Q0080, Q0085, Q0130, YBL099W, YBR039W, YDL004W, YDR298C, YDR322C-A, YDR377W, YJR121W, YKL016C, YLR295C, YML081C-A, YPL078C, YPL271W | Q0080 + Q0085 + Q0130 + YBL099W + YBR039W + YDL004W + YDR298C + YDR322C-A + YDR377W + YJR121W + YKL016C + YLR295C + YML081C-A + YPL078C + YPL271W <-> Q0080:Q0085:Q0130:YBL099W:YBR039W:YDL004W:YDR298C:YDR322C-A:YDR377W:YJR121W:YKL016C:YLR295C:YML081C-A:YPL078C:YPL271W | mitochondrial membrane | - | - | -
1821: YIL043C, YMR015C, YNL111C | YIL043C + YMR015C + YNL111C <-> YIL043C:YMR015C:YNL111C | cytoplasm | - | - | -
1822: YEL039C, YKR066C | YEL039C + YKR066C <-> YEL039C:YKR066C | mitochondrion | - | - | -
1823: Q0045, Q0250, Q0275, YDL067C, YGL187C, YGL191W, YHR051W, YIL111W, YJR048W, YLR038C, YLR395C, YMR256C | Q0045 + Q0250 + Q0275 + YDL067C + YGL187C + YGL191W + YHR051W + YIL111W + YJR048W + YLR038C + YLR395C + YMR256C <-> Q0045:Q0250:Q0275:YDL067C:YGL187C:YGL191W:YHR051W:YIL111W:YJR048W:YLR038C:YLR395C:YMR256C | mitochondrial membrane | - | - | -
1824: Q0045, Q0250, Q0275, YDL067C, YEL039C, YGL187C, YGL191W, YHR051W, YLR038C, YLR395C, YMR256C, YNL052W | Q0045 + Q0250 + Q0275 + YDL067C + YEL039C + YGL187C + YGL191W + YHR051W + YLR038C + YLR395C + YMR256C + YNL052W <-> Q0045:Q0250:Q0275:YDL067C:YEL039C:YGL187C:YGL191W:YHR051W:YLR038C:YLR395C:YMR256C:YNL052W | mitochondrial membrane | - | - | -
1825: Q0045, Q0250, Q0275, YDL067C, YEL039C, YGL187C, YGL191W, YHR051W, YIL111W, YLR038C, YLR395C, YMR256C | Q0045 + Q0250 + Q0275 + YDL067C + YEL039C + YGL187C + YGL191W + YHR051W + YIL111W + YLR038C + YLR395C + YMR256C <-> Q0045:Q0250:Q0275:YDL067C:YEL039C:YGL187C:YGL191W:YHR051W:YIL111W:YLR038C:YLR395C:YMR256C | mitochondrial membrane | - | - | -
1826: Q0105, YBL045C, YDR529C, YEL024W, YEL039C, YFR033C, YGR183C, YHR001W-A, YJL166W, YOR065W, YPR191W | Q0105 + YBL045C + YDR529C + YEL024W + YEL039C + YFR033C + YGR183C + YHR001W-A + YJL166W + YOR065W + YPR191W <-> Q0105:YBL045C:YDR529C:YEL024W:YEL039C:YFR033C:YGR183C:YHR001W-A:YJL166W:YOR065W:YPR191W | mitochondrial membrane | - | - | -
1827: YEL039C, YEL071W | YEL039C + YEL071W <-> YEL039C:YEL071W | mitochondrial membrane | - | - | -
1828: YDL174C, YJR048W | YDL174C + YJR048W <-> YDL174C:YJR048W | mitochondrial membrane | - | - | -
1829: YDL174C, YEL039C | YDL174C + YEL039C <-> YDL174C:YEL039C | mitochondrial membrane | - | - | -
1830: YDL178W, YEL039C | YDL178W + YEL039C <-> YDL178W:YEL039C | mitochondrion | - | - | -
1831: YAL023C, YDL095W | YAL023C + YDL095W <-> YAL023C:YDL095W | endoplasmic reticulum | - | - | -
1832: YGL205W, YIL160C, YKR009C, YLR284C, YNL202W | YGL205W + YIL160C + YKR009C + YLR284C + YNL202W <-> YGL205W:YIL160C:YKR009C:YLR284C:YNL202W | peroxisome | - | - | -
1833: YGL205W, YIL160C, YKR009C, YLR284C, YNL202W, YOR180C | YGL205W + YIL160C + YKR009C + YLR284C + YNL202W + YOR180C <-> YGL205W:YIL160C:YKR009C:YLR284C:YNL202W:YOR180C | peroxisome | - | - | -
1834: YGL205W, YIL160C, YKR009C, YLR284C | YGL205W + YIL160C + YKR009C + YLR284C <-> YGL205W:YIL160C:YKR009C:YLR284C | peroxisome | - | - | -
1835: YJL137C, YLR258W | YJL137C + YLR258W <-> YJL137C:YLR258W | cytoplasm | - | - | -
1836: YFR015C, YKR058W | YFR015C + YKR058W <-> YFR015C:YKR058W | cytoplasm | - | - | -
1837: YFR015C, YJL137C | YFR015C + YJL137C <-> YFR015C:YJL137C | cytoplasm | - | - | -
1838: YDR513W, YPL091W | YDR513W + YPL091W <-> YDR513W:YPL091W | cytoplasm | - | - | -
1839: YDR098C, YPL091W | YDR098C + YPL091W <-> YDR098C:YPL091W | cytoplasm | - | - | -
1840: YCL035C, YPL091W | YCL035C + YPL091W <-> YCL035C:YPL091W | cytoplasm | - | - | -
1841: YEL039C, YML054C | YEL039C + YML054C <-> YEL039C:YML054C | mitochondrial membrane | - | - | -
1842: YHR007C, YIL043C, YNL111C | YHR007C + YIL043C + YNL111C <-> YHR007C:YIL043C:YNL111C | cytoplasm | - | - | -
1843: YGR209C, YPR167C | YGR209C + YPR167C <-> YGR209C:YPR167C | cytoplasm | - | - | -
1844: YGR209C, YIL066C, YJL026W | YGR209C + YIL066C + YJL026W <-> YGR209C:YIL066C:YJL026W | cytoplasm | - | - | -
1845: YER070W, YGR209C, YJL026W | YER070W + YGR209C + YJL026W <-> YER070W:YGR209C:YJL026W | cytoplasm | - | - | -
1846: YGR180C, YGR209C, YIL066C | YGR180C + YGR209C + YIL066C <-> YGR180C:YGR209C:YIL066C | nucleus | - | - | -
1847: YER070W, YGR180C, YGR209C | YER070W + YGR180C + YGR209C <-> YER070W:YGR180C:YGR209C | nucleus | - | - | -
1848: YGR175C, YIL043C, YNL111C | YGR175C + YIL043C + YNL111C <-> YGR175C:YIL043C:YNL111C | endoplasmic reticulum | - | - | -
1849: YDR178W, YKL148C, YLL041C, YMR118C | YDR178W + YKL148C + YLL041C + YMR118C <-> YDR178W:YKL148C:YLL041C:YMR118C | mitochondrion | - | - | -
1850: YDR178W, YKL141W, YKL148C, YLL041C | YDR178W + YKL141W + YKL148C + YLL041C <-> YDR178W:YKL141W:YKL148C:YLL041C | mitochondrion | - | - | -
1851: YDR178W, YJL045W, YKL141W, YLL041C | YDR178W + YJL045W + YKL141W + YLL041C <-> YDR178W:YJL045W:YKL141W:YLL041C | mitochondrion | - | - | -
1852: YDR453C, YGR209C | YDR453C + YGR209C <-> YDR453C:YGR209C | cytoplasm | - | - | -
1853: YGR209C, YIL010W | YGR209C + YIL010W <-> YGR209C:YIL010W | nucleus | - | - | -
1854: YGR209C, YLR109W | YGR209C + YLR109W <-> YGR209C:YLR109W | peroxisome | - | - | -
1855: YDR353W, YLR043C | YDR353W + YLR043C <-> YDR353W:YLR043C | cytoplasm | - | - | -
1856: YDR353W, YGR209C | YDR353W + YGR209C <-> YDR353W:YGR209C | cytoplasm | - | - | -
1857: YCR083W, YHR106W | YCR083W + YHR106W <-> YCR083W:YHR106W | mitochondrion | - | - | -